Proteasomal Pup-dependent pathway in Bifidobacterium animalis subsp. lactis (strain AD011)

Class: Protein degradation

Member: Pup--protein ligase, gene pafA (BLA_1169), UniProt B8DTX8, EC 6.3.1.19
  ATP + [prokaryotic ubiquitin-like protein]-L-glutamate + [protein]-L-lysine = ADP + phosphate + N(6)-([prokaryotic ubiquitin-like protein]-gamma-L-glutamyl)-[protein]-L-lysine.
  Evidence for the pathway: by sequence model
Member: Prokaryotic ubiquitin-like protein Pup, gene pup (BLA_1168), UniProt B8DTX7
  Function: Protein modifier that is covalently attached to lysine residues of substrate proteins, thereby targeting them for proteasomal degradation. The tagging system is termed pupylation.
  Evidence for the pathway: by sequence model
